One subsystem of Koduru2022 - Lactobacillus casei BL23 (BioModels MODEL2210190002), a genome-scale metabolic model of Lacticaseibacillus casei BL23: 24 reactions and 25 genes.

reaction | equation | compartment | EC | gene rule | PMID
Alanyl-tRNA synthetase | L-Alanine + ATP + tRNA(Ala) → L-Alanyl-tRNA(Ala) + AMP + H+ + Diphosphate | cytoplasm | 6.1.1.7 | COBRAProtein89 | -
Arginyl-tRNA synthetase | L-Arginine + ATP + tRNA(Arg) → AMP + L-Arginyl-tRNA(Arg) + H+ + Diphosphate | cytoplasm | 6.1.1.19 | COBRAProtein97 | -
Asparaginyl-tRNA synthetase | L-Asparagine + ATP + tRNA(Asn) → AMP + L-Asparaginyl-tRNA(Asn) + H+ + Diphosphate | cytoplasm | 6.1.1.22 | COBRAProtein102 | -
Aspartyl-tRNA synthetase | L-Aspartate + ATP + tRNA(Asp) → AMP + L-Aspartyl-tRNA(Asp) + H+ + Diphosphate | cytoplasm | 6.1.1.12 | COBRAProtein109 | -
aspartyl-tRNAAsn amidotransferase | L-Aspartyl-tRNA(Asp) + ATP + L-Glutamine + H2O → ADP + L-Asparaginyl-tRNA(Asn) + L-Glutamate + Phosphate | cytoplasm | 6.3.5.4 | COBRAProtein274 and COBRAProtein275 and COBRAProtein273 and COBRAProtein99 | -
glutamyl-tRNA(Gln):L-glutamine amido-ligase (ADP-forming) | ATP + L-Glutamine + L-Glutamyl-tRNA(Glu) + H2O ⇌ ADP + L-Glutaminyl-tRNA(Gln) + L-Glutamate + H+ + Phosphate | cytoplasm | 6.3.5.7 | COBRAProtein274 and COBRAProtein275 and COBRAProtein273 | -
Glutamyl-tRNA synthetase | ATP + L-Glutamate + tRNA (Glu) → AMP + L-Glutamyl-tRNA(Glu) + H+ + Diphosphate | cytoplasm | 6.1.1.17 | COBRAProtein285 | -
Glutamyl tRNA(gln) synthetase | ATP + L-Glutamate + tRNA(Gln) → AMP + glutamine tRNA charged with glutamate + H+ + Diphosphate | cytoplasm | 6.1.1.17 | COBRAProtein285 | -
Glutaminyl-tRNA synthetase | ATP + glutamine tRNA charged with glutamate + Ammonium → AMP + L-Glutaminyl-tRNA(Gln) + H+ + Diphosphate | cytoplasm | 6.1.1.18 | COBRAProtein274 and COBRAProtein275 and COBRAProtein273 | -
Cysteinyl-tRNA synthetase | ATP + L-Cysteine + tRNA(Cys) → AMP + L-Cysteinyl-tRNA(Cys) + H+ + Diphosphate | cytoplasm | 6.1.1.16 | COBRAProtein150 | -
Glycyl-tRNA synthetase | ATP + Glycine + tRNA(Gly) → AMP + Glycyl-tRNA(Gly) + H+ + Diphosphate | cytoplasm | 6.1.1.14 | COBRAProtein295 and COBRAProtein296 | -
Histidyl-tRNA synthetase | ATP + L-Histidine + tRNA(His) → AMP + H+ + L-Histidyl-tRNA(His) + Diphosphate | cytoplasm | 6.1.1.21 | COBRAProtein318 | -
Isoleucyl-tRNA synthetase | ATP + L-Isoleucine + tRNA(Ile) → AMP + H+ + L-Isoleucyl-tRNA(Ile) + Diphosphate | cytoplasm | 6.1.1.5 | COBRAProtein331 | -
Leucyl-tRNA synthetase | ATP + L-Leucine + tRNA(Leu) → AMP + H+ + L-Leucyl-tRNA(Leu) + Diphosphate | cytoplasm | 6.1.1.4 | COBRAProtein344 | -
Lysyl-tRNA synthetase | ATP + L-Lysine + tRNA(Lys) → AMP + H+ + L-Lysine-tRNA (Lys) + Diphosphate | cytoplasm | 6.1.1.6 | COBRAProtein347 | -
Methionyl-tRNA synthetase | ATP + L-Methionine + tRNA(Met) → AMP + H+ + L-Methionyl-tRNA (Met) + Diphosphate | cytoplasm | 6.1.1.10 | COBRAProtein369 | -
Phenylalanyl-tRNA synthetase | ATP + L-Phenylalanine + tRNA(Phe) → AMP + H+ + L-Phenylalanyl-tRNA(Phe) + Diphosphate | cytoplasm | 6.1.1.20 | COBRAProtein431 and COBRAProtein430 | -
Prolyl-tRNA synthetase | ATP + L-Proline + tRNA(Pro) → AMP + H+ + Diphosphate + L-Prolyl-tRNA(Pro) | cytoplasm | 6.1.1.15 | COBRAProtein456 | -
Seryl-tRNA synthetase | ATP + L-Serine + tRNA(Ser) → AMP + H+ + Diphosphate + L-Seryl-tRNA(Ser) | cytoplasm | 6.1.1.11 | COBRAProtein493 | -
Threonyl-tRNA synthetase | ATP + L-Threonine + tRNA(Thr) → AMP + H+ + Diphosphate + L-Threonyl-tRNA(Thr) | cytoplasm | 6.1.1.3 | COBRAProtein505 | -
Tryptophanyl-tRNA synthetase | ATP + tRNA(Trp) + L-Tryptophan → AMP + H+ + Diphosphate + L-Tryptophanyl-tRNA(Trp) | cytoplasm | 6.1.1.2 | COBRAProtein513 | -
Tyrosyl-tRNA synthetase | ATP + tRNA(Tyr) + L-Tyrosine → AMP + H+ + Diphosphate + L-Tyrosyl-tRNA(Tyr) | cytoplasm | 6.1.1.1 | COBRAProtein514 | -
Valyl-tRNA synthetase | ATP + tRNA(Val) + L-Valine → AMP + H+ + Diphosphate + L-Valyl-tRNA(Val) | cytoplasm | 6.1.1.9 | COBRAProtein534 | -
Seryl-tRNA synthetase (selenocystein) | ATP + L-Serine + TRNA(SeCys) → AMP + Diphosphate + L-Seryl-tRNA(Sec) | cytoplasm | 6.1.1.11 | COBRAProtein493 | -

Genes: COBRAProtein89, COBRAProtein97, COBRAProtein102, COBRAProtein109, COBRAProtein150, COBRAProtein274, COBRAProtein275, COBRAProtein273, COBRAProtein285, COBRAProtein295, COBRAProtein296, COBRAProtein318, COBRAProtein331, COBRAProtein344, COBRAProtein347, COBRAProtein369, COBRAProtein431, COBRAProtein430, COBRAProtein456, COBRAProtein493, COBRAProtein505, COBRAProtein513, COBRAProtein514, COBRAProtein534, COBRAProtein99

Subsystem: Aminoacyl-tRNA biosynthesis